Causal activity model. Organism: Homo sapiens.

1. G protein-coupled adenosine receptor activity, enabled by ADORA3 [PMID 40825947, PMID 9837869]
   input: GNAI1 [PMID 9837869]
   occurs in: plasma membrane [GO_REF:0000024]
   part of: regulation of heart contraction (part of adenylate cyclase-inhibiting G protein-coupled receptor signaling pathway) [PMID 9837869]
   small-molecule activator (+): adenosine (located in extracellular region)
   directly positively regulates (+) step 2 (GNAI1 G protein activity) [PMID 17635935]

2. G protein activity, enabled by GNAI1 [PMID 33762731]
   occurs in: cytoplasmic side of plasma membrane [PMID 17635935]
   part of: adenylate cyclase-inhibiting G protein-coupled receptor signaling pathway [PMID 34239069]
   directly negatively regulates (-) step 3 (ADCY6 adenylate cyclase activity) [GO_REF:0000024]

3. adenylate cyclase activity, enabled by ADCY6 [PMID 17916776, PMID 23842570]
   output: 3',5'-cyclic AMP [PMID 17916776, PMID 23842570]
   part of: adenylate cyclase-inhibiting G protein-coupled receptor signaling pathway [GO_REF:0000024]
Other statements:
- extracellular region

Gene products: ADCY6, ADORA3, GNAI1

Model: ADORA3-mediated signaling via G-alpha-i (inhibitory), inhibiting adenylate cyclase following activation by adenosine (Human).